Drug: Oxytetracycline hydrochloride (JP19/USP)
KEGG drug D01596
Also called: Terramycin (TN)

Properties
Formula: C22H24N2O9. HCl
Exact mass: 496.1249
Mol weight: 496.89

Efficacy
Antibacterial, Antirickettsial, Protein biosynthesis inhibitor

Targets
30S ribosomal subunit

Pathways of the targets
Ribosome (ko03010)

Class
Antibacterial
DG01197  Tetracycline antibiotic

Classification
Anatomical Therapeutic Chemical (ATC) classification > A ALIMENTARY TRACT AND METABOLISM > A01 STOMATOLOGICAL PREPARATIONS > A01A STOMATOLOGICAL PREPARATIONS > A01AB Antiinfectives and antiseptics for local oral treatment > A01AB25 Oxytetracycline
Anatomical Therapeutic Chemical (ATC) classification > D DERMATOLOGICALS > D06 ANTIBIOTICS AND CHEMOTHERAPEUTICS FOR DERMATOLOGICAL USE > D06A ANTIBIOTICS FOR TOPICAL USE > D06AA Tetracycline and derivatives > D06AA03 Oxytetracycline
Anatomical Therapeutic Chemical (ATC) classification > G GENITO URINARY SYSTEM AND SEX HORMONES > G01 GYNECOLOGICAL ANTIINFECTIVES AND ANTISEPTICS > G01A ANTIINFECTIVES AND ANTISEPTICS, EXCL. COMBINATIONS WITH CORTICOSTEROIDS > G01AA Antibiotics > G01AA07 Oxytetracycline
Anatomical Therapeutic Chemical (ATC) classification > J ANTIINFECTIVES FOR SYSTEMIC USE > J01 ANTIBACTERIALS FOR SYSTEMIC USE > J01A TETRACYCLINES > J01AA Tetracyclines > J01AA06 Oxytetracycline
Anatomical Therapeutic Chemical (ATC) classification > S SENSORY ORGANS > S01 OPHTHALMOLOGICALS > S01A ANTIINFECTIVES > S01AA Antibiotics > S01AA04 Oxytetracycline
Therapeutic category of drugs in Japan > 2  Agents affecting individual organs > 27  Dental preparations > 276  Antibiotics > 2760  Antibiotics
Classification of Japanese OTC drugs > Agents for integumentary system > 56 Purulent skin remedies
Risk category of Japanese OTC drugs > Second-class OTC drugs > Inorganic and organic chemicals > Oxytetracycline
Drug groups > Antibacterial > DG01197  Tetracycline antibiotic > DG00397  Oxytetracycline
Antimicrobials > Antibacterials > Protein biosynthesis inhibitor > Tetracycline
Drugs listed in the Japanese Pharmacopoeia > Chemicals

Comment
Same as: C13055
Therapeutic category: 2760
ATC code: A01AB25 D06AA03 G01AA07 J01AA06 S01AA04
Chemical structure group: DG00397
Product (DG00397): D01596<JP>
Product (mixture): D02144<JP> D04776<JP>

Cross-references
CAS: 2058-46-0
PubChem: 7848659
ChEBI: 31953
LigandBox: D01596
J-GLOBAL: J203.665G
